Glycogen biosynthesis in Macaca mulatta (Rhesus macaque)

Class: Glycan biosynthesis

Member: Glycogen [starch] synthase, muscle, gene GYS1, UniProt Q8MJ26, EC 2.4.1.11
  [(1->4)-alpha-D-glucosyl](n) + UDP-alpha-D-glucose => [(1->4)-alpha-D-glucosyl](n+1) + UDP + H(+) [RHEA:18549]
  Regulation: Allosteric activation by glucose-6-phosphate. Phosphorylation reduces the activity towards UDP-glucose. When in the non-phosphorylated state, glycogen synthase does not require glucose-6-phosphate as an allosteric activator; when phosphorylated it does (By similarity).
  Function: Glycogen synthase participates in the glycogen biosynthetic process along with glycogenin and glycogen branching enzyme. Extends the primer composed of a few glucose units formed by glycogenin by adding new glucose units to it. In this context, glycogen synthase transfers the glycosyl residue from UDP-Glc to the non-reducing end of alpha-1,4-glucan.
  Evidence for the pathway: by similarity
